mmu-miR-362-3p
Mus musculus, miRTarBase

Content: experimentally tested microRNA to target interactions; genes are those of the organism named

Weak evidence from HITS-CLIP, PMID 19536157 (77):
Pigyl, F2rl1, Mms22l, Msx2, Wfs1, Pak6, Irgq, Tmem151b, Pbld2, Alkbh1, Zbtb10, Nup133, Arhgef15, Drc5, Ldlrad3, Cdk12, Madd, Mast3, Plcl1, Ctif, Alkbh5, Slc10a2, Hnrnpd, Fign, Ifitm7,
Mmp12, Mrap2, Dnajb1, Mcph1, Zdhhc3, Trim25, Clec7a, Dzank1, Grin2b, Bcl2l11, Diaph2, Serpinb8, Cytip, Rab3ip, Tmem252, Nkx1-2, Nrf1, Mdga1, Prrg3, Klra2, Hrk, Grik3, Srek1, Slc60a2c, 2900026A02Rik,
Adcyap1r1, Rnf152, Dusp18, Nrg3, Map3k7, Nufip2, Tdrd1, Prr5, Trim44, Ms4a4c, Vegfa, Lnpk, Chlsn, Desi2, Gmeb1, Cadm2, Zxdc, Abca6, Zfp839, Slc41a3, Il17ra, Fam78b, Tbx4, Amotl1, Fosl2,
Tas1r3, Ddit4l

Weak evidence from HITS-CLIP, PMID 21258322 (274):
1700028K03Rik, Acvr1b, Adamts4, Adamts9, Akap10, Akap5, Als2cl, Ankfy1, Ankle1, Aoc2, Appl1, Arf3, Arfrp1, Arhgap12, Arl4c, Armc2, Asxl2, Atg10, Atosb, Atp6ap1, Atpaf2, Azi2, Bahcc1, Baz2a, Bbc3,
Bbip1, Bcl2l15, Bloc1s3, Bmp6, Bpifc, Bsn, Btbd16, Btn1a1, Btnl9, Capza1, Ccnd1, Cd3d, Celf3, Cep76, Cnr1, Comp, Comt, Cops7b, Crim1, Cry2, Cst6, Cyb5r1, Dagla, Dcaf10, Dcaf17,
Dffb, Dhx37, Dis3l, Dnajb4, Dph5, Dtna, E2f1, Edaradd, Edem3, Egln2, Eif2s1, Eif4e2, Endov, Enpp4, Epha4, Ercc6, Ermp1, Faf2, Fam107a, Fam228b, Fbxl14, Ffar3, Fgf5, Fndc8, Foxf2,
Foxj3, Frat2, Frmd3, Fus, Ggcx, Ghdc, Glod4, Gm1587, Gm57858, Gpd1l, Gpi1, Gpr146, Gpr20, Grk3, Hecw1, Hemk2, Hk2, Hook3, Hsd17b3, Ids, Ifnar1, Il17rd, Il21r, Insig2, Irak4,
Irf9, Irs4, Itgb3, Itpripl2, Itsn1, Jag2, Kcnj5, Kctd11, Klhl31, Klk8, Larp1, Ldb3, Lhfpl4, Lifr, Lin28a, Llgl1, Lmx1a, Lonrf1, Loxl2, Loxl3, Magee1, Magt1, Map2k7, Mast4, Mcam,
Mef2a, Mlxip, Mpp2, Mpv17, Mrpl35, Mrps24, Ms4a6b, Mtcl2, Mtfmt, Mtfr2, Mtpn, Mtus1, Naa15, Nacc2, Ncbp3, Ndrg2, Nfatc2, Nfatc4, Nhlrc4, Nipal3, Nkiras1, Nol9, Nom1, Nphs1, Nsd3,
Nudcd3, Nup93, Ociad2, Otog, P2ry2, Pappa, Parn, Pbx2, Pfas, Pgbd1, Phkg1, Phtf2, Piga, Pik3r1, Pla2r1, Plekha2, Plekhg3, Pnma2, Polr3k, Ppm1f, Ppm1k, Ppp1r14c, Ppp1r2, Prkab2, Prmt8,
Prorsd1, Prpf18, Prr11, Prr5l, Prrg4, Prss22, Ptcra, Ptpn3, Pttg1, Rab3c, Rad54l2, Ranbp3l, Rap2b, Rassf10, Rbm48, Reep4, Rflnb, Rictor, Rmi2, Rnf157, Rraga, Rwdd4a, Scg2, Sgms1, Shroom1,
Sin3a, Slc11a1, Slc11a2, Slc16a10, Slc17a5, Slc17a8, Slc43a2, Slc6a17, Slc7a14, Slfn5, Slx1b, Smg7, Soat2, Spaca7b, Spag7, Spc24, Ss18l1, Ssr1, St3gal5, St6galnac1, Stx17, Stx1b, Stxbp2, Synj2bp, Synpo2l,
Synrg, Syt12, Sytl4, Tbc1d22b, Tbc1d24, Tcf3, Tedc2, Thap12, Tmbim1, Tmc7, Tmem178b, Tmem201, Tmod3, Tnfrsf10b, Tnfrsf11a, Tns1, Trappc9, Tril, Trim12c, Trim36, Trim43b, Trim71, Trp53rkb, Ttc19, Ttll1,
Ubac1, Ulk3, Unc5a, Unc5c, Usf2, Usp27x, Utp6, Wars2, Wfdc12, Wwp2, Yipf6, Zc3hav1l, Zdhhc7, Zfhx3, Zfp12, Zfp354a, Zfp516, Zfp827, Zfp9, Zfp949, Zfp951, Zfp963, Zfp970, Zyg11b

Weak evidence from HITS-CLIP, PMID 23142080 (48):
- Gtf2h2 (general transcription factor II H, polypeptide 2)
- Set (SET nuclear proto-oncogene)
- Rbm34 (RNA binding motif protein 34)
- Cep170b (centrosomal protein 170B)
- C2cd4c (C2 calcium-dependent domain containing 4C)
- Pde4dip (phosphodiesterase 4D interacting protein (myomegalin))
- Slc6a8 (solute carrier family 6 (neurotransmitter transporter, creatine), member 8)
- Ptp4a2 (protein tyrosine phosphatase 4a2)
- Zbtb42 (zinc finger and BTB domain containing 42)
- Zc3h12d (zinc finger CCCH type containing 12D)
- Tagap1 (T cell activation GTPase activating protein 1)
- Kdm7a (lysine (K)-specific demethylase 7A)
- Phox2b (paired-like homeobox 2b)
- Ms4a4b (membrane-spanning 4-domains, subfamily A, member 4B)
- Fam168b (family with sequence similarity 168, member B)
- Chrna1 (cholinergic receptor nicotinic alpha 1 subunit)
- Ddx55 (DEAD box helicase 55)
- Msr1 (macrophage scavenger receptor 1)
- Gnb4 (guanine nucleotide binding protein (G protein), beta 4)
- Scrt2 (scratch family zinc finger 2)
- Fam227a (family with sequence similarity 227, member A)
- Dnajb6 (DnaJ heat shock protein family (Hsp40) member B6)
- Ints6 (integrator complex subunit 6)
- Brd10 (bromodomain containing 10)
- Nrp2 (neuropilin 2)
- Hif1an (hypoxia-inducible factor 1, alpha subunit inhibitor)
- Srp72 (signal recognition particle 72)
- Haus2 (HAUS augmin-like complex, subunit 2)
- Skint7 (selection and upkeep of intraepithelial T cells 7)
- Phactr2 (phosphatase and actin regulator 2)
- Decr1 (2,4-dienoyl CoA reductase 1, mitochondrial)
- Plag1 (pleiomorphic adenoma gene 1)
- Zscan4d (zinc finger and SCAN domain containing 4D)
- Gm5148 (predicted gene 5148)
- Pcgf2 (polycomb group ring finger 2)
- Efnb2 (ephrin B2)
- Gxylt1 (glucoside xylosyltransferase 1)
- Cadm3 (cell adhesion molecule 3)
- Cdc37 (cell division cycle 37)
- Nectin1 (nectin cell adhesion molecule 1)
- Anln (anillin, actin binding protein)
- Acsm2 (acyl-CoA synthetase medium-chain family member 2)
- Stxbp6 (syntaxin binding protein 6 (amisyn))
- Rpp14 (ribonuclease P 14 subunit)
- Tagap (T cell activation Rho GTPase activating protein)
- Fat3 (FAT atypical cadherin 3)
- Spta1 (spectrin alpha, erythrocytic 1)
- Fndc3a (fibronectin type III domain containing 3A)

Weak evidence from HITS-CLIP, PMID 23597149 (47):
- Aak1 (AP2 associated kinase 1)
- Acot11 (acyl-CoA thioesterase 11)
- Adm (adrenomedullin)
- Arl14epl (ADP-ribosylation factor-like 14 effector protein-like)
- Arl5b (ADP-ribosylation factor-like 5B)
- Atxn7 (ataxin 7)
- Cebpa (CCAAT/enhancer binding protein alpha)
- Chek1 (checkpoint kinase 1)
- Dusp9 (dual specificity phosphatase 9)
- Erc1 (ELKS/RAB6-interacting/CAST family member 1)
- Ets1 (Ets proto-oncogene 1, transcription factor)
- Fbxl17 (F-box and leucine-rich repeat protein 17)
- Fhod1 (formin homology 2 domain containing 1)
- Foxn3 (forkhead box N3)
- Ifit3b (interferon-induced protein with tetratricopeptide repeats 3B)
- Igf1 (insulin-like growth factor 1)
- Ikzf2 (IKAROS family zinc finger 2)
- Il18r1 (interleukin 18 receptor 1)
- Kcnc1 (potassium voltage gated channel, Shaw-related subfamily, member 1)
- Lin28b (lin-28 homolog B)
- Luc7l2 (LUC7-like 2 (S. cerevisiae))
- Lzts3 (leucine zipper, putative tumor suppressor family member 3)
- Mill1 (MHC I like leukocyte 1)
- Mtx3 (metaxin 3)
- Oas3 (2'-5' oligoadenylate synthetase 3)
- Pard6b (par-6 family cell polarity regulator beta)
- Pcdh15 (protocadherin 15)
- Plxna4 (plexin A4)
- Rsf1 (remodeling and spacing factor 1)
- Rtf1 (RTF1, Paf1/RNA polymerase II complex component)
- Six4 (sine oculis-related homeobox 4)
- Slc25a46 (solute carrier family 25, member 46)
- Slc25a51 (solute carrier family 25, member 51)
- Smarca4 (SWI/SNF related, matrix associated, actin dependent regulator of chromatin, subfamily a, member 4)
- Spata13 (spermatogenesis associated 13)
- Syt2 (synaptotagmin II)
- Tbc1d13 (TBC1 domain family, member 13)
- Tbl1xr1 (Tbl1x/y related 1)
- Tcf4 (transcription factor 4)
- Thsd4 (thrombospondin, type I, domain containing 4)
- Tns3 (tensin 3)
- Tyw1 (tRNA-yW synthesizing protein 1 homolog (S. cerevisiae))
- Ubn2 (ubinuclein 2)
- Zbtb34 (zinc finger and BTB domain containing 34)
- Zfp408 (zinc finger protein 408)
- Zfp618 (zinc finger protein 618)
- Zfp871 (zinc finger protein 871)

Weak evidence from HITS-CLIP, PMID 25083871 (95):
- 4933427D06Rik (RIKEN cDNA 4933427D06 gene)
- A630001G21Rik (RIKEN cDNA A630001G21 gene)
- Aplnr (apelin receptor)
- Apol8 (apolipoprotein L 8)
- Arl8a (ADP-ribosylation factor-like 8A)
- Atxn1 (ataxin 1)
- B3gnt2 (UDP-GlcNAc:betaGal beta-1,3-N-acetylglucosaminyltransferase 2)
- Bltp3b (bridge-like lipid transfer protein family member 3B)
- Cbln3 (cerebellin 3 precursor protein)
- Ccdc169 (coiled-coil domain containing 169)
- Ccl28 (C-C motif chemokine ligand 28)
- Ccpg1 (cell cycle progression 1)
- Cct7 (chaperonin containing TCP1 subunit 7)
- Cdc14a (CDC14 cell division cycle 14A)
- Chic1 (cysteine-rich hydrophobic domain 1)
- Csnk1e (casein kinase 1, epsilon)
- Csrnp3 (cysteine-serine-rich nuclear protein 3)
- Ctsl (cathepsin L)
- Cxcl5 (C-X-C motif chemokine ligand 5)
- D630023F18Rik (RIKEN cDNA D630023F18 gene)
- Dennd4a (DENN domain containing 4A)
- Dzip3 (DAZ interacting protein 3, zinc finger)
- Ehbp1l1 (EH domain binding protein 1-like 1)
- Ehhadh (enoyl-Coenzyme A, hydratase/3-hydroxyacyl Coenzyme A dehydrogenase)
- Evi2b (ecotropic viral integration site 2b)
- Eya1 (EYA transcriptional coactivator and phosphatase 1)
- Fam53c (family with sequence similarity 53, member C)
- Fech (ferrochelatase)
- Fndc1 (fibronectin type III domain containing 1)
- Gabpb2 (GA repeat binding protein, beta 2)
- Gcnt4 (glucosaminyl (N-acetyl) transferase 4, core 2 (beta-1,6-N-acetylglucosaminyltransferase))
- Gfod1 (glucose-fructose oxidoreductase domain containing 1)
- Gon7 (GON7 subunit of KEOPS complex)
- Gpkow (G patch domain and KOW motifs)
- Grb2 (growth factor receptor bound protein 2)
- Gsk3b (glycogen synthase kinase 3 beta)
- Hivep3 (human immunodeficiency virus type I enhancer binding protein 3)
- Hs3st3b1 (heparan sulfate (glucosamine) 3-O-sulfotransferase 3B1)
- Ifnlr1 (interferon lambda receptor 1)
- Il15ra (interleukin 15 receptor, alpha chain)
- Ints8 (integrator complex subunit 8)
- Klf8 (Kruppel-like transcription factor 8)
- Klhl13 (kelch-like 13)
- Mavs (mitochondrial antiviral signaling protein)
- Mkx (mohawk homeobox)
- Mylk (myosin, light polypeptide kinase)
- Nbeal1 (neurobeachin like 1)
- Npy1r (neuropeptide Y receptor Y1)
- Oas1e (2'-5' oligoadenylate synthetase 1E)
- Pck1 (phosphoenolpyruvate carboxykinase 1, cytosolic)
- Pgm2l1 (phosphoglucomutase 2-like 1)
- Pias1 (protein inhibitor of activated STAT 1)
- Pkp1 (plakophilin 1)
- Plau (plasminogen activator, urokinase)
- Podxl (podocalyxin-like)
- Pofut1 (protein O-fucosyltransferase 1)
- Prkcd (protein kinase C, delta)
- Prps2 (phosphoribosyl pyrophosphate synthetase 2)
- Prrx1 (paired related homeobox 1)
- Pter (phosphotriesterase related)
- Ptprk (protein tyrosine phosphatase receptor type K)
- Rabgap1 (RAB GTPase activating protein 1)
- Rad51d (RAD51 paralog D)
- Rgl1 (ral guanine nucleotide dissociation stimulator,-like 1)
- Rgs20 (regulator of G-protein signaling 20)
- Rnasel (ribonuclease L (2', 5'-oligoisoadenylate synthetase-dependent))
- Rufy2 (RUN and FYVE domain-containing 2)
- Slc12a2 (solute carrier family 12, member 2)
- Slc7a11 (solute carrier family 7 (cationic amino acid transporter, y+ system), member 11)
- Sort1 (sortilin 1)
- Srgap2 (SLIT-ROBO Rho GTPase activating protein 2)
- Strbp (spermatid perinuclear RNA binding protein)
- Tbx20 (T-box 20)
- Tll1 (tolloid-like)
- Tmem26 (transmembrane protein 26)
- Tmprss13 (transmembrane protease, serine 13)
- Tnrc6b (trinucleotide repeat containing 6b)
- Tpte (transmembrane phosphatase with tensin homology)
- Ubap2l (ubiquitin-associated protein 2-like)
- Ube2v2 (ubiquitin-conjugating enzyme E2 variant 2)
- Ugt2b35 (UDP glucuronosyltransferase 2 family, polypeptide B35)
- Vps4b (vacuolar protein sorting 4B)
- Xiap (X-linked inhibitor of apoptosis)
- Xk (X-linked Kx blood group antigen, Kell and VPS13A binding protein)
- Zbtb39 (zinc finger and BTB domain containing 39)
- Zbtb7b (zinc finger and BTB domain containing 7B)
- Zdhhc5 (zinc finger, DHHC domain containing 5)
- Zeb2os (zinc finger E-box binding homeobox 2, opposite strand)
- Zfp128 (zinc finger protein 128)
- Zfp169 (zinc finger protein 169)
- Zfp446 (zinc finger protein 446)
- Zfp462 (zinc finger protein 462)
- Zfp874b (zinc finger protein 874b)
- Zfp882 (zinc finger protein 882)
- Zscan4c (zinc finger and SCAN domain containing 4C)
